RHEA:62856: methyl 8-{[N-acetyl-alpha-neuraminosyl-(2->3)-beta-D-galactosyl-(1->3)-N-acetyl-beta-D-glucosaminyl]oxy}nonanoate + GDP-beta-L-fucose = methyl 8-{[N-acetyl-alpha-neuraminosyl-(2->3)-beta-D-galactosyl-(1->3)-[alpha-L-fucosyl-(1->4)]-N-acetyl-beta-D-glucosaminyl]oxy}nonanoate + GDP + H(+)

Left side:
- methyl 8-{[N-acetyl-alpha-neuraminosyl-(2->3)-beta-D-galactosyl-(1->3)-N-acetyl-beta-D-glucosaminyl]oxy}nonanoate [methyl 8-{[N-acetyl-α-neuraminosyl-(2→3)-β-D-galactosyl-(1→3)-N-acetyl-β-D-glucosaminyl]oxy}nonanoate(1−)]: CHEBI:145984; formula C35H59N2O21, charge -1; SMILES COC(=O)CCCCCCCCO[C@@H]1O[C@H](CO)[C@@H](O)[C@H](O[C@@H]2O[C@H](CO)[C@H](O)[C@H](O[C@]3(C(=O)[O-])C[C@H](O)[C@@H](NC(C)=O)[C@H]([C@H](O)[C@H](O)CO)O3)[C@H]2O)[C@H]1NC(C)=O
- GDP-beta-L-fucose [GDP-β-L-fucose(2−)]: CHEBI:57273; formula C16H23N5O15P2, charge -2; SMILES C[C@@H]1O[C@H](OP(=O)([O-])OP(=O)([O-])OC[C@H]2O[C@@H](n3cnc4c(=O)[nH]c(N)nc43)[C@H](O)[C@@H]2O)[C@@H](O)[C@H](O)[C@@H]1O
Right side:
- methyl 8-{[N-acetyl-alpha-neuraminosyl-(2->3)-beta-D-galactosyl-(1->3)-[alpha-L-fucosyl-(1->4)]-N-acetyl-beta-D-glucosaminyl]oxy}nonanoate [methyl 8-{[N-acetyl-α-neuraminosyl-(2→3)-β-D-galactosyl-(1→3)-[α-L-fucosyl-(1→4)]-N-acetyl-β-D-glucosaminyl]oxy}nonanoate(1−)]: CHEBI:145985; formula C41H69N2O25, charge -1; SMILES COC(=O)CCCCCCCCO[C@@H]1O[C@H](CO)[C@@H](O[C@@H]2O[C@@H](C)[C@@H](O)[C@@H](O)[C@@H]2O)[C@H](O[C@@H]2O[C@H](CO)[C@H](O)[C@H](O[C@]3(C(=O)[O-])C[C@H](O)[C@@H](NC(C)=O)[C@H]([C@H](O)[C@H](O)CO)O3)[C@H]2O)[C@H]1NC(C)=O
- GDP [GDP(3−)]: CHEBI:58189; formula C10H12N5O11P2, charge -3; SMILES Nc1nc2c(ncn2[C@@H]2O[C@H](COP(=O)([O-])OP(=O)([O-])[O-])[C@@H](O)[C@H]2O)c(=O)[nH]1
- H(+) [hydron]: CHEBI:15378; formula H, charge 1; SMILES [H+]
Reaction SMILES (left to right): [H][C@@]1([C@H](O)[C@H](O)CO)O[C@@](O[C@H]2[C@@H](O)[C@@H](CO)O[C@@H](O[C@H]3[C@H](O)[C@@H](CO)O[C@@H](OCCCCCCCCC(=O)OC)[C@@H]3NC(C)=O)[C@@H]2O)(C(=O)[O-])C[C@H](O)[C@H]1NC(C)=O.C[C@@H]1O[C@H](OP(=O)([O-])OP(=O)([O-])OC[C@H]2O[C@@H](N3/C=N\C4=C3N=C(N)NC4=O)[C@H](O)[C@@H]2O)[C@@H](O)[C@H](O)[C@@H]1O>>[H][C@@]1([C@H](O)[C@H](O)CO)O[C@@](O[C@H]2[C@@H](O)[C@@H](CO)O[C@@H](O[C@@H]3[C@@H](NC(C)=O)[C@H](OCCCCCCCCC(=O)OC)O[C@H](CO)[C@H]3O[C@@H]3O[C@@H](C)[C@@H](O)[C@@H](O)[C@@H]3O)[C@@H]2O)(C(=O)[O-])C[C@H](O)[C@H]1NC(C)=O.NC1=NC2=C(N=CN2[C@@H]2O[C@H](COP(=O)([O-])OP(=O)([O-])[O-])[C@@H](O)[C@H]2O)C(=O)N1.[H+]
Status: approved, chemically balanced.
Specific form of: an alpha-Neu5Ac-(2->3)-beta-D-Gal-(1->3)-D-GlcNAc derivative + GDP-beta-L-fucose = an alpha-Neu5Ac-(2->3)-beta-D-Gal-(1->3)-[alpha-L-Fuc-(1->4)]-beta-D-GlcNAc derivative + GDP + H(+) (RHEA:62904)

Literature: PMID:7721776
